A KEGG ortholog group

Functional classification
KEGG Orthology (KO) > Brite Hierarchies > Protein families: signaling and cellular processes > Domain-containing proteins not elsewhere classified
Domain-containing proteins not elsewhere classified > EF-hand domain-containing proteins > Calcium binding proteins

The ortholog described above: EF-hand calcium-binding domain-containing protein 11
KEGG ortholog K23853
Symbol: EFCAB11

Genes in model organisms
Homo sapiens (human): EFCAB11
Mus musculus (house mouse): Efcab11
Rattus norvegicus (rat): Efcab11
Danio rerio (zebrafish): efcab11

References
Chen W et al. Replication the association of 2q32.2-q32.3 and 14q32.11 with hepatocellular carcinoma. Gene 561:63-7 (2015) PMID:25665738
